MNXR167806: reaction in the MetaNetX namespace

Reaction: H(+) (MNXM1) + ADP (MNXM40333) + 1-O-hexadecyl-2-(9Z-octadecenoyl)-sn-glycero-3-phosphate (MNXM67279) = 1-O-hexadecyl-2-(9Z-octadecenoyl)-sn-glycerol (MNXM32931) + ATP (MNXM3)
Mass and charge balanced.
Compounds:
- H(+) (MNXM1; mnx:PROTON), H, charge 1, SMILES [H+]
- ADP (MNXM40333; chebi:456216), C10H12N5O10P2, charge -3, SMILES NC1=NC=NC2=C1N=CN2[C@@H]1O[C@H](COP(=O)([O-])OP(=O)([O-])[O-])[C@@H](O)[C@H]1O
- 1-O-hexadecyl-2-(9Z-octadecenoyl)-sn-glycero-3-phosphate (MNXM67279; chebi:77187), C37H71O7P, charge -2, SMILES CCCCCCCC/C=C\CCCCCCCC(=O)O[C@H](COCCCCCCCCCCCCCCCC)COP(=O)([O-])[O-]
- 1-O-hexadecyl-2-(9Z-octadecenoyl)-sn-glycerol (MNXM32931; chebi:77185), C37H72O4, charge 0, SMILES CCCCCCCC/C=C\CCCCCCCC(=O)O[C@@H](CO)COCCCCCCCCCCCCCCCC
- ATP (MNXM3; chebi:30616), C10H12N5O13P3, charge -4, SMILES NC1=NC=NC2=C1N=CN2[C@@H]1O[C@H](COP(=O)([O-])OP(=O)([O-])OP(=O)([O-])[O-])[C@@H](O)[C@H]1O

The same reaction in each source database:
- Rhea 40407: 1-O-hexadecyl-2-(9Z-octadecenoyl)-sn-glycerol + ATP = 1-O-hexadecyl-2-(9Z-octadecenoyl)-sn-glycero-3-phosphate + ADP + H(+)
